probable methylesterase (chpB, PA0414)

Organism: Pseudomonas aeruginosa PAO1
Location: Cytoplasmic
General function: phosphorelay signal transduction system, chemotaxis
Specific function: phosphorelay response regulator activity, protein-glutamate methylesterase activity

Reactions:
protein-L-glutamate-O4-methyl-ester + Water => Protein-alpha-L-Glutamates + Methanol + Hydrogen ion

Gene Ontology:
Component: cytoplasm
Function: phosphorelay response regulator activity; protein-glutamate methylesterase activity
Process: phosphorelay signal transduction system; chemotaxis